Kinetic measurements of one enzymatic reaction
Bacillus sp.: cellulase (EC 3.2.1.4).
  forward direction; recombinant; pH 7, 30 °C; concentration(unknown compound) 1.667e-06 to 5e-06 katal l^-1, Km(Cellopentaitol) 0.00069 ± 8.6e-05 M, concentration(Cellopentaitol) 0.0002 to 0.0008 M, Vmax 0.00078 ± 3.7e-05 mol s^-1 g^-1, Vmax/Km(Cellopentaitol) 1.13 l g^-1 s^-1
  forward direction; recombinant; pH 9, 30 °C; concentration(Cellopentaitol) 0.0002 to 0.0008 M, Vmax 0.00072 ± 3.4e-05 mol s^-1 g^-1, Km(Cellopentaitol) 0.00236 ± 0.000217 M, concentration(unknown compound) 1.667e-06 to 5e-06 katal l^-1, Vmax/Km(Cellopentaitol) 0.31 l g^-1 s^-1
Bacillus subtilis: cellulase (EC 3.2.1.4), Q45532. Source: Substrate-dependent change in the pH-activity profile of alkaline endo-1,4-beta-glucanase from an alkaline Bacillus sp (PMID 7852274).
  forward direction; recombinant; pH 7, 30 °C; Vmax/Km(Cellopentaitol) 0.55 l g^-1 s^-1, concentration(Cellopentaitol) 0.0002 to 0.0008 M, Km(Cellopentaitol) 0.00228 ± 0.00091 M, concentration(unknown compound) 1.667e-06 to 5e-06 katal l^-1, Vmax 0.00125 ± 0.00087 mol s^-1 g^-1

Reaction: H2O + Cellopentaitol <-> Cellobiose + Cellotriitol (SABIO-RK)
MetaNetX Reaction: MNXR132242